Kinetic measurements of one enzymatic reaction
Saccharomyces cerevisiae: asparaginase (EC 3.5.1.1).
  forward direction; pH 5.2, 29 °C; Vmax 0.00053 mol s^-1 g^-1, Km(N-Acetyl-L-asparagine) 0.0001 to 0.00011 M, concentration(Hydroxylamine) 0.1 M, concentration(N-Acetyl-L-asparagine) 0.0001 to 0.0018 M
  forward direction; pH 5.6, 29 °C; Km(N-Acetyl-L-asparagine) 0.00012 to 0.00013 M, Vmax 0.00085 mol s^-1 g^-1, concentration(Hydroxylamine) 0.1 M, concentration(N-Acetyl-L-asparagine) 0.0001 to 0.0018 M
  forward direction; pH 6.5, 29 °C; Km(N-Acetyl-L-asparagine) 0.00014 to 0.00015 M, Vmax 0.001833 mol s^-1 g^-1, concentration(N-Acetyl-L-asparagine) 0.0001 to 0.0018 M, concentration(Hydroxylamine) 0.1 M
  forward direction; pH 7.1, 29 °C; concentration(Hydroxylamine) 0.1 M, concentration(N-Acetyl-L-asparagine) 0.0001 to 0.0018 M, Km(N-Acetyl-L-asparagine) 0.00016 to 0.00018 M, Vmax 0.002117 mol s^-1 g^-1
  forward direction; pH 7.6, 29 °C; concentration(Hydroxylamine) 0.1 M, Km(N-Acetyl-L-asparagine) 0.00043 M, Vmax 0.002233 mol s^-1 g^-1, concentration(N-Acetyl-L-asparagine) 0.0001 to 0.0018 M
  forward direction; pH 8.3, 29 °C; concentration(N-Acetyl-L-asparagine) 0.0001 to 0.0018 M, concentration(Hydroxylamine) 0.1 M, Km(N-Acetyl-L-asparagine) 0.00063 M, Vmax 0.0023 mol s^-1 g^-1

Reaction: Hydroxylamine + N-Acetyl-L-asparagine <-> NH3 + N-Acetyl-L-aspartylhydroxamate (SABIO-RK)